ATP6V1F (Homo sapiens): relations recorded in Comparative Toxicogenomics Database
This database curates links between chemicals and genes. Its gene-to-gene pairs are inferred by rule, often only because both genes are linked to the same chemical, so the cited papers may not show a direct effect.

ATP6V1F has its state changed by AQP7 [PMID 11972053, 32406909]; AQP9 [PMID 11972053, 19341753, 32406909]; AS3MT [PMID 28537708, 32406909]; CTSL [PMID 23968587, 32406909]; GSTO1 [PMID 16930657, 32406909]; PNP [PMID 12928150, 19248796, 32406909]; SLCO1B1 [PMID 16479312, 32406909].
ATP6V1F is affected by CGP 52608 [PMID 28238834]; Lactic Acid [PMID 30851411]; N(alpha)-methyl-L-tryptophan [PMID 31054353]; aflatoxin B1 [PMID 27153756]; aristolochic acid A [PMID 33212167]; arsenite(3-) [PMID 32406909]; bisphenol A [PMID 31601247]; chloropicrin [PMID 26352163]; cyclosporin A [PMID 25562108, 27989131]; diethylstilbestrol [PMID 36621641]; doxorubicin [PMID 29803840]; fulvestrant [PMID 31601247]; ivermectin [PMID 32959892]; rotenone [PMID 31648047].
ATP6V1F is in a complex with G3BP1; RORA.